Organism: Escherichia coli str. K-12 substr. MG1655
Source: Abasy Atlas
Method: natural decomposition of the regulatory network into locally independent modules

Genes:
- lldD: L-lactate dehydrogenase
- lldP: (R)-lactate / (S)-lactate / glycolate:H+ symporter LldP
- lldR: LldR transcriptional repressor

Regulatory module: Module M28: lactate transmembrane transport
Enriched processes: lactate transmembrane transport (GO:0035873, q = 2.1e-02); L-fucose catabolic process (GO:0042355, q = 4.4e-02); glycolate transmembrane transport (GO:0097339, q = 2.8e-02)
